Sparc (MGI:MGI:98373)
Organism: Mus musculus
Type: Gene Ontology causal activity model

Annotated activities:
- Sparc has extracellular matrix binding [direct assay: PMID 18757743]
- Sparc acts causally upstream of or within pigmentation [mutant phenotype: PMID 25340873]
- Sparc acts causally upstream of or within regulation of cell population proliferation (occurs in intestine) [genetic interaction: PMID 17299058]
- Sparc acts causally upstream of or within bone development [mutant phenotype: PMID 22876197]
- Sparc acts causally upstream of or within cellular response to growth factor stimulus [direct assay: PMID 7848824]
- Sparc has protein binding; input Il31 [physical interaction: PMID 21182835]
Other statements:
- Sparc (located in extracellular matrix) [direct assay: PMID 8906420]